Participants:
- 3-oxo-(9Z,12Z)-octadecadienoyl-CoA [(9Z,12Z)-3-oxolinoleoyl-CoA(4−)]: CHEBI:74013; formula C39H60N7O18P3S, charge -4; SMILES CCCCC/C=C\C/C=C\CCCCCC(=O)CC(=O)SCCNC(=O)CCNC(=O)[C@H](O)C(C)(C)COP(=O)([O-])OP(=O)([O-])OC[C@H]1O[C@@H](n2cnc3c(N)ncnc32)[C@H](O)[C@@H]1OP(=O)([O-])[O-]
- CoA [coenzyme A(4−)]: CHEBI:57287; formula C21H32N7O16P3S, charge -4; SMILES CC(C)(COP(=O)([O-])OP(=O)([O-])OC[C@H]1O[C@@H](n2cnc3c(N)ncnc32)[C@H](O)[C@@H]1OP(=O)([O-])[O-])[C@@H](O)C(=O)NCCC(=O)NCCS
- (7Z,10Z)-hexadecadienoyl-CoA [(7Z,10Z)-hexadecadienoyl-CoA(4−)]: CHEBI:233825; formula C37H58N7O17P3S, charge -4; SMILES CCCCC/C=C\C/C=C\CCCCCC(=O)SCCNC(=O)CCNC(=O)[C@H](O)C(C)(C)COP(=O)([O-])OP(=O)([O-])OC[C@H]1O[C@@H](n2cnc3c(N)ncnc32)[C@H](O)[C@@H]1OP(=O)([O-])[O-]
- acetyl-CoA [acetyl-CoA(4−)]: CHEBI:57288; formula C23H34N7O17P3S, charge -4; SMILES CC(=O)SCCNC(=O)CCNC(=O)[C@H](O)C(C)(C)COP(=O)([O-])OP(=O)([O-])OC[C@H]1O[C@@H](n2cnc3c(N)ncnc32)[C@H](O)[C@@H]1OP(=O)([O-])[O-]
Reaction SMILES (left to right): CCCCC/C=C\C/C=C\CCCCCC(=O)CC(=O)SCCNC(=O)CCNC(=O)[C@H](O)C(C)(C)COP(=O)([O-])OP(=O)([O-])OC[C@H]1O[C@@H](N2C=NC3=C2N=CN=C3N)[C@H](O)[C@@H]1OP(=O)([O-])[O-].CC(C)(COP(=O)([O-])OP(=O)([O-])OC[C@H]1O[C@@H](N2C=NC3=C2N=CN=C3N)[C@H](O)[C@@H]1OP(=O)([O-])[O-])[C@@H](O)C(=O)NCCC(=O)NCCS>>CCCCC/C=C\C/C=C\CCCCCC(=O)SCCNC(=O)CCNC(=O)[C@H](O)C(C)(C)COP(=O)([O-])OP(=O)([O-])OC[C@H]1O[C@@H](N2C=NC3=C2N=CN=C3N)[C@H](O)[C@@H]1OP(=O)([O-])[O-].CC(=O)SCCNC(=O)CCNC(=O)[C@H](O)C(C)(C)COP(=O)([O-])OP(=O)([O-])OC[C@H]1O[C@@H](N2C=NC3=C2N=CN=C3N)[C@H](O)[C@@H]1OP(=O)([O-])[O-]
Status: preliminary, chemically balanced.

Enzymes curated in Swiss-Prot (6 proteins, 6 organisms):
- Bos taurus (Bovine): HADHB, Trifunctional enzyme subunit beta, mitochondrial (O46629; physiological direction left-to-right; by similarity)
- Homo sapiens (Human): HADHB, Trifunctional enzyme subunit beta, mitochondrial (P55084; physiological direction left-to-right; curator inference; PMID:1550553, PMID:38372965)
- Macaca fascicularis (Crab-eating macaque) (Cynomolgus monkey): HADHB, Trifunctional enzyme subunit beta, mitochondrial (Q8HXX4; physiological direction left-to-right; by similarity)
- Mus musculus (Mouse): Hadhb, Trifunctional enzyme subunit beta, mitochondrial (Q99JY0; physiological direction left-to-right; by similarity)
- Pan troglodytes (Chimpanzee): HADHB, Trifunctional enzyme subunit beta, mitochondrial (Q5R1W7; physiological direction left-to-right; by similarity)
- Rattus norvegicus (Rat): Hadhb, Trifunctional enzyme subunit beta, mitochondrial (Q60587; physiological direction left-to-right; by similarity)

Literature: PMID:26474213

These participants make up RHEA:84447: 3-oxo-(9Z,12Z)-octadecadienoyl-CoA + CoA = (7Z,10Z)-hexadecadienoyl-CoA + acetyl-CoA
Gene Ontology function: GO:0003988 acetyl-CoA C-acyltransferase activity
Comment: Inferred from experimental evidence in parent RHEA:78899.
Specific form of: a long-chain fatty acyl-CoA + acetyl-CoA = a long-chain 3-oxo-fatty acyl-CoA + CoA (RHEA:78899)
